# MYB3R-4 regulon

Organism: Arabidopsis thaliana
Source: AGRIS AtRegNet

Targets (1):
- PAL4 (AT3G10340), phenylalanine ammonia-lyase 4: direct, PMID 25533953

Regulator gene: AT5G11510, myb domain protein 3r-4
